Methanogenesis: CO2 reduction to methane in Methanothermobacter marburgensis str. Marburg
Subsystem of Casini2022 - Methanothermobacter marburgensis Marburg (BioModels MODEL2211290003), a genome-scale metabolic model of Methanothermobacter marburgensis str. Marburg. It holds 10 reactions and 42 genes.

reaction | equation | compartment | EC | gene rule | PMID
Ftr: Formylmethanofuran: H4MPT formyltransferase | Formylmethanofuran A + 5,6,7,8-Tetrahydromethanopterin, tetrahydromethanopterin, THMPT + Intracellular proton, H+_c <-> Methanofuran A + 5-Formyl-H4MPT, 5-Formyl-5,6,7,8-tetrahydromethanopterin | cytosol | 2.3.1.101 | ISG34_08115 | -
Mch: Methenyl-H4MPT cyclohydrolase | 5-Formyl-H4MPT, 5-Formyl-5,6,7,8-tetrahydromethanopterin + Intracellular proton, H+_c <-> 5,10-Methenyltetrahydromethanopterin + water | cytosol | 3.5.4.27 | ISG34_05745 | -
Mtd: F420-dependent methylene-H4MPT dehydrogenase; synthesis, regulated by nickel | 5,10-Methenyltetrahydromethanopterin + reduced coenzyme F420 (8-hydroxy-5-deazaflavin) <-> 5,10-Methylenetetrahydromethanopterin + oxidized coenzyme F420 (8-hydroxy-5-deazaflavin) + 2 Intracellular proton, H+_c | cytosol | 1.5.98.1 | ISG34_00250 | -
Mer: F420-dependent methylene-H4MPT reductase | 5,10-Methylenetetrahydromethanopterin + reduced coenzyme F420 (8-hydroxy-5-deazaflavin) <-> 5-Methyl-H4MPT, 5-Methyl-5,6,7,8-tetrahydromethanopterin + oxidized coenzyme F420 (8-hydroxy-5-deazaflavin) + Intracellular proton, H+_c | cytosol | 1.5.98.2 | ISG34_01635 | -
FwdA-DFGH: Tungsten-dependent formyl-MFR dehydrogenase; formed constitutively, FwdA/FmdBCE: Molybdenum-dependent formyl-MFR, dehydrogenase; formed only in the presence of molybdate, involving DNA-binding protein Tfx | carbon dioxide + Methanofuran A + reduced ferredoxin + Intracellular proton, H+_c -> Formylmethanofuran A + oxidized ferredoxin + water | cytosol | 1.2.7.12 | (ISG34_00680 and ISG34_00685 and ISG34_00690 and ISG34_00695 and ISG34_00700 and ISG34_00705 and ISG34_00710) or (ISG34_00700 and ISG34_06425 and ISG34_06430 and ISG34_06435) | -
CODH/ACS or CdhABCDE: carbon monoxide dehydrogenase acetyl CoA synthase 2 1 of 2 | carbon dioxide + reduced ferredoxin + 3 Intracellular proton, H+_c <-> carbon monoxide + oxidized ferredoxin + water | cytosol | 1.2.7.4 | ISG34_01420 and ISG34_01425 and ISG34_01430 and ISG34_01435 and ISG34_01440 and ISG34_01445 and ISG34_01450 | -
CO-methylating acetyl-CoA synthase/CODH/ACS or CdhABCDE: carbon monoxide dehydrogenase acetyl CoA synthase 2 2 of 2 | Coenzyme A, CoA-SH + carbon monoxide + 5-Methyl-H4MPT, 5-Methyl-5,6,7,8-tetrahydromethanopterin <-> Acetyl-CoA + 5,6,7,8-Tetrahydromethanopterin, tetrahydromethanopterin, THMPT + Intracellular proton, H+_c | cytosol | 2.3.1.169 | ISG34_01420 and ISG34_01425 and ISG34_01430 and ISG34_01435 and ISG34_01440 and ISG34_01445 and ISG34_01450 | -
CODH/ACS or CdhABCDE: carbon monoxide dehydrogenase acetyl CoA synthase (the CO not released) | carbon dioxide + Coenzyme A, CoA-SH + reduced ferredoxin + 2 Intracellular proton, H+_c + 5-Methyl-H4MPT, 5-Methyl-5,6,7,8-tetrahydromethanopterin <-> Acetyl-CoA + oxidized ferredoxin + water + 5,6,7,8-Tetrahydromethanopterin, tetrahydromethanopterin, THMPT | cytosol | 1.2.7.4 | ISG34_01420 and ISG34_01425 and ISG34_01430 and ISG34_01435 and ISG34_01440 and ISG34_01445 and ISG34_01450 | -
MtrA-H:Methyl-H4MPT:coenzymeMmethyltransferase; membrane-associated; Na+-dependent | 5-Methyl-H4MPT, 5-Methyl-5,6,7,8-tetrahydromethanopterin [cytosol] + coenzyme M, 2-mercaptoethanesulfonate, 2-mercaptoethanesulphonic acid [cytosol] + 2 Sodium cation, Na+_c [cytosol] <-> 5,6,7,8-Tetrahydromethanopterin, tetrahydromethanopterin, THMPT [cytosol] + methyl coenzyme M [cytosol] + 2 Sodium cation, Na+_e [extracellular] | several | 2.1.1.86 | ISG34_07600 and ISG34_07605 and ISG34_07610 and ISG34_07615 and ISG34_07620 and ISG34_07625 and ISG34_07630 and ISG34_07635 and ISG34_07175 | -
McrAGCDB/MrtAGDB: Methyl-coenzyme Mreductase isoenzyme I; contains 5 posttranslationalmodifications, MrtABG: methyl-CoM:CoB S-(2-sulfoethyl)thiotransferase isoenzyme II; contains 5 posttranslational modifications | coenzyme B, HTP + methyl coenzyme M -> CoB-CoM heterodisulfide, Coenzyme M-HTP heterodisulfide, CoM-S-S-CoB, Coenzyme M 7-mercaptoheptanoylthreonine-phosphate heterodisulfide + methane | cytosol | 2.8.4.1 | ((ISG34_07640 and ISG34_07645 and ISG34_07650 and ISG34_07655 and ISG34_07660) or (ISG34_07465 and ISG34_07470 and ISG34_07475 and ISG34_07480 and ISG34_07685)) and ISG34_02990 and ISG34_06905 | -

Genes: ISG34_08115, ISG34_00680, ISG34_00685, ISG34_00690, ISG34_00695, ISG34_00700, ISG34_00705, ISG34_00710, ISG34_06425, ISG34_06430, ISG34_06435, ISG34_05745, ISG34_00250, ISG34_01635, ISG34_07600, ISG34_07605, ISG34_07610, ISG34_07615, ISG34_07620, ISG34_07625, ISG34_07630, ISG34_07635, ISG34_07175, ISG34_07640, ISG34_07645, ISG34_07650, ISG34_07655, ISG34_07660, ISG34_07465, ISG34_07470, ISG34_07475, ISG34_07480, ISG34_07685, ISG34_02990, ISG34_06905, ISG34_01420, ISG34_01425, ISG34_01430, ISG34_01435, ISG34_01440, ISG34_01445, ISG34_01450